Glycolysis

Organism: Cryptosporidium hominis TU502
Source: Library of Apicomplexan Metabolic Pathways (LAMP)

Enzymes:
- Lactate dehydrogenase; EC Number: 1.1.1.27; Gene id: Chro.70063
- Glycerol-3-phosphate dehydrogenase; EC Number: 1.1.1.8; Gene id: Chro.20028
- Glyceraldehyde 3-P dehydrogenase; EC Number: 1.2.1.12; Gene id: Chro.60434
- Hexokinase; EC Number: 2.7.1.1; Gene id: Chro.60435
- Phosphofructokinase; EC Number: 2.7.1.90; Gene id: Chro.20231
- Phosphofructokinase; EC Number: 2.7.1.90; Gene id: Chro.30172
- Pyruvate kinase; EC Number: 2.7.1.40; Gene id: Chro.10234
- Phosphoglycerate kinase; EC Number: 2.7.2.3; Gene id: Chro.70113
- Acylphosphatase; EC Number: 3.6.1.7; Gene id: Absent
- Aldolase; EC Number: 4.1.2.13; Gene id: Chro.10335
- Enolase; EC Number: 4.2.1.11; Gene id: Chro.50184
- Triose phosphate isomerase; EC Number: 5.3.1.1; Gene id: Chro.10337
- Phosphoglucose isomerase; EC Number: 5.3.1.9; Gene id: Chro.20336
- Phosphoglycerate mutase; EC Number: 5.4.2.1; Gene id: Chro.10196
- Phosphoglycerate mutase; EC Number: 5.4.2.1; Gene id: Chro.50115
- Phosphoglycerate mutase; EC Number: 5.4.2.1; Gene id: Chro.70471
- Phosphoglucomutase; EC Number: 5.4.2.2; Gene id: Chro.20343
- Hexose transporter; EC Number: none; Gene id: Chro.30458
- Monocarboxylate transporter; EC Number: none; Gene id: Chro.40052
- Monocarboxylate transporter; EC Number: none; Gene id: Chro.70281

Glycolysis (glycose+lysis= breaking of glucose) is a sequence of 10 definite reactions which leads to breaking of glucose into pyruvate. This is the first of four steps of aerobic respiration. This cytosolic metabolic pathway produces a net gain of 2 ATPs. This step is also common to anaerobic respiration as it does not require O2. In anaerobic respiration, pyruvate will then be converted to lactate (e.g. skeletal musles) or ethanol and carbon dioxide (e.g. yeast) to re-oxidise electron carrier NADH to provide NAD+ for glycolysis.
The apicomplexans Toxoplasma gondii, Plasmodium falciparum and Cryptosporidium species possess all the ten enzymes of glycolysis in the genome. Cryptosporidium species possess one lactate dehydrogenase enzyme (converts pyruvate to lactate) as in P. falciparum , whereas T. gondii possesses 2 lactate dehydrogenase isoforms. The enzyme acylphosphatase present in Cryptosporidium muris and Cryptosporidium parvum genomes is missing in the gene models of Cryptosporidium hominis. Of the enzymes NAD-dependent glycerol-3-phosphate dehydrogenase and FAD-dependent glycerol-3-phophate dehydrogenase (catalyse bidirectional conversion of glycerol-3-phosphate to glycerone phosphate) added to the glycolysis pathway for T. gondii, only the NAD dependent enzyme is present in the Cryptosporidium species. The above mentioned enzymes and other enzymes added in T. gondii glycolysis pathway such as aldehyde reductase, phosphoglucomutase and acylphosphatase are also present in C. hominis and added to the pathway here. In addition, gluconeogenesis enzyme, fructose bisphosphatase present in T. gondii is absent in Cryptosporidium and P. falciparum. The absence of TCA cycle and incomplete electron transport pathway with no ATP synthase complex in C. parvum and C. hominis suggests that glycolysis is the sole energy generation pathway for these organisms and they rely only on anaerobic respiration.
All the enzymatic activities of the glycolytic pathway except hexokinase were detected in the C. parvum oocysts in the cytosolic fractions. The absence of hexokinase activity being detected is mainly due to the fact that at oocysts stage, amylopectin is degraded to glucose-1-phosphate and the glycolysis starts with phosphoglucomutase activity. In addition this pathway is characterised by the presence of pyrophosphate dependent phosphofructokinase rather than ATP-dependent enzyme increasing the net yield of ATP to 3 from 2 [1]. The substrate specificities of pyrophosphate specific phosphofructokinase and ADP-specific pyruvate kinase were observed in C. parvum, T. gondii and Eimeria tenella [2]. The recombinant versions of three of these C. parvum enzymes, glyceraldehyde-3-phosphate dehydrogenase, pyruvate kinase and lactate dehydrogenase were expressed, purified and crystallised by Senkovich et al [3]. In addition, the structure of triose phosphate isomerase of C. parvum was also elucidated [4].

Sources and fates of metabolites:
- substrate alpha-D-Glucose, from Host, Starch metabolism
- product alpha-D-Glucose-6P, used in Starch metabolism
- substrate alpha-D-Glucose-1P, from Starch metabolism, Pyrimidine metabolism
- substrate beta-D-Fructose-6P, from Aminosugars metabolism, Starch metabolism
- substrate Phosphoenolpyruvate, from Pyruvate metabolism
- substrate Pyruvate, from Pyruvate metabolism
- substrate sn-glycerol-3P, from Phosphatidylethanolamine and phosphatidylserine metabolism
- substrate Lactate, from Host
